Drug: Cinaxadamtase alfa (INN)
KEGG drug D12570
Also called: Cinaxadamtase alfa (genetical recombination) (JAN)

## Properties
  Formula: C6287H9806N1862O1917S100
  Exact mass: 145259.9145
  Mol weight: 145353.21
  Type: Peptide
  Sequence: AAGGILHLEL LVAVGPDVFQ AHREDTERYV LTNLNIGAEL LRDPSLGAQF RVHLVKMVIL TEPEGAPNIT ANLTSSLLSV CGWSQTINPE DDTDPGHADL VLYITRFDLE LPDGNRQVRG VTQLGGACSP TWSCLITEDT GFDLGVTIAH EIGHSFGLEH DGAPGSGCGP SGHVMASDGA APRAGLAWSP CSRRQLLSLL SAGRARCVWD PPRPQPGSAG HPPDAQPGLY YSANEQCRVA FGPKAVACTF AREHLDMCQA LSCHTDPLDQ SSCSRLLVPL LDGTECGVEK WCSKGRCRSL VELTPIAAVH GRWSSWGPRS PCSRSCGGGV VTRRRQCNNP RPAFGGRACV GADLQAEMCN TQACEKTQLE FMSQQCARTD GQPLRSSPGG ASFYHWGAAV PHSQGDALCR HMCRAIGESF IMKRGDSFLD GTRCMPSGPR EDGTLSLCVS GSCRTFGCDG RMDSQQVWDR CQVCGGDNST CSPRKGSFTA GRAREYVTFL TVTPNLTSVY IANHRPLFTH LAVRIGGRYV VAGKMSISPN TTYPSLLEDG RVEYRVALTE DRLPRLEEIR IWGPLQEDAD IQVYRRYGEE YGNLTRPDIT FTYFQPKPRQ AWVWAAVRGP CSVSCGAGLR WVNYSCLDQA RKELVETVQC QGSQQPPAWP EACVLEPCPP YWAVGDFGPC SASCGGGLRE RPVRCVEAQG SLLKTLPPAR CRAGAQQPAV ALETCNPQPC PARWEVSEPS SCTSAGGAGL ALENETCVPG ADGLEAPVTE GPGSVDEKLP APEPCVGMSC PPGWGHLDAT SAGEKAPSPW GSIRTGAQAA HVWTPAAGSC SVSCGRGLME LRFLCMDSAL RVPVQEELCG LASKPGSRRE VCQAVPCPAR WQYKLAACSV SCGRGVVRRI LYCARAHGED DGEEILLDTQ CQGLPRPEPQ EACSLEPCPP RWKVMSLGPC SASCGLGTAR RSVACVQLDQ GQDVEVDEAA CAALVRPEAS VPCLIADCTY RWHVGTWMEC SVSCGDGIQR RRDTCLGPQA QAPVPADFCQ HLPKPVTVRG CWAGPCVGQG TPSLVPHEEA AAPGRTTATP AGASLEWSQA RGLLFSPAPQ PRRLLPGPQE NSVQSSACGR QHLEPTGTID MRGPGQADCA VAIGRPLGEV VTLRVLESSL NCSAGDMLLL WGRLTWRKMC RKLLDMTFSS KTNTLVVRQR CGRPGGGVLL RYGSQLAPET FYRECDMQLF GPWGEIVSPS LSPATSNAGG CRLFINVAPH ARIAIHALAT NMGAGTEGAN ASYILIRDTH SLRTTAFHGQ QVLYWESESS QAEMEFSEGF LKAQASLRGQ YWTLQSWVPE MQDPQSWKGK EGT (Disulfide bridge: 81-134, 128-207, 168-191, 237-263, 248-273, 258-292, 286-297, 322-359, 326-364, 337-349, 376-413, 409-448, 434-453, 458-474, 471-481, 621-625, 636-650, 663-668, 695-711, 742-757, 785-790, 845-859, 903-921, 965-981, 1025-1039, 1118-1139, 1162-1180, 1225-1251)

## Efficacy
  Enzyme replacement (metalloproteinase)

## Targets
  ADAMTS13

## Pathways of the targets
  Platelet activation (hsa04611)

## Classification
  Target-based classification of drugs > Peptidases and inhibitors > Metallo peptidases > Family M12 > ADAMTS13

## Comment
  Recombinant human von Willebrand factor-cleaving protease (ADAMTS13) analog (Q23R)
  Product (mixture): D12835<JP/US>

## Cross-references
  CAS: 2406308-29-8
  PubChem: 497620983
